One subsystem of Feist2007_EcMetabol_flux2 (BioModels MODEL3023641273), a genome-scale metabolic model of Escherichia coli: 42 reactions and 15 genes.

1. acyl CoA dehydrogenase octadecanoyl CoA, EC 1.3.99.3
   Flavin adenine dinucleotide oxidized + Stearoyl CoA n C180CoA ⇌ Flavin adenine dinucleotide reduced + trans Octadec 2 enoyl CoA  (cytosol)
   Genes: fadE [b0221] Closed in the default model.

2. 3 hydroxyacyl CoA dehydratase 3 hydroxyoctadecanoyl CoA, EC 4.2.1.17
   S 3 Hydroxyoctadecanoyl CoA ⇌ H2O + trans Octadec 2 enoyl CoA  (cytosol)
   Genes: fadB [b3846] or fadJ [b2341] Closed in the default model.

3. 3 hydroxyacyl CoA dehydratase 3 hydroxybutanoyl CoA, EC 4.2.1.17
   S 3 Hydroxybutanoyl CoA ⇌ Crotonoyl CoA + H2O  (cytosol)
   Genes: fadB [b3846] or fadJ [b2341] Closed in the default model.

4. acyl CoA dehydrogenase butanoyl CoA, EC 1.3.99.2
   Butanoyl CoA + Flavin adenine dinucleotide oxidized ⇌ Crotonoyl CoA + Flavin adenine dinucleotide reduced  (cytosol)
   Genes: fadE [b0221] Closed in the default model.

5. 3 hydroxyacyl CoA dehydratase 3 hydroxyhexanoyl CoA, EC 4.2.1.17
   S 3 Hydroxyhexanoyl CoA ⇌ H2O + trans Hex 2 enoyl CoA  (cytosol)
   Genes: fadB [b3846] or fadJ [b2341] Closed in the default model.

6. acyl CoA dehydrogenase hexanoyl CoA, EC 1.3.99.3
   Flavin adenine dinucleotide oxidized + Hexanoyl CoA n C60CoA ⇌ Flavin adenine dinucleotide reduced + trans Hex 2 enoyl CoA  (cytosol)
   Genes: fadE [b0221] Closed in the default model.

7. 3 hydroxyacyl CoA dehydratase 3 hydroxyoctanoyl CoA, EC 4.2.1.17
   S 3 Hydroxyoctanoyl CoA ⇌ H2O + trans Oct 2 enoyl CoA  (cytosol)
   Genes: fadJ [b2341] or fadB [b3846] Closed in the default model.

8. acyl CoA dehydrogenase octanoyl CoA, EC 1.3.99.3
   Flavin adenine dinucleotide oxidized + Octanoyl CoA n C80CoA ⇌ Flavin adenine dinucleotide reduced + trans Oct 2 enoyl CoA  (cytosol)
   Genes: fadE [b0221] Closed in the default model.

9. 3 hydroxyacyl CoA dehydratase 3 hydroxydecanoyl CoA, EC 4.2.1.17
   S 3 Hydroxydecanoyl CoA ⇌ trans Dec 2 enoyl CoA + H2O  (cytosol)
   Genes: fadB [b3846] or fadJ [b2341] Closed in the default model.

10. acyl CoA dehydrogenase decanoyl CoA, EC 1.3.99.3
   Decanoyl CoA n C100CoA + Flavin adenine dinucleotide oxidized ⇌ trans Dec 2 enoyl CoA + Flavin adenine dinucleotide reduced  (cytosol)
   Genes: fadE [b0221] Closed in the default model.

11. 3 hydroxyacyl CoA dehydratase 3 hydroxydodecanoyl CoA, EC 4.2.1.17
   S 3 Hydroxydodecanoyl CoA ⇌ trans Dodec 2 enoyl CoA + H2O  (cytosol)
   Genes: fadB [b3846] or fadJ [b2341] Closed in the default model.

12. acyl CoA dehydrogenase dodecanoyl CoA, EC 1.3.99.3
   Dodecanoyl CoA n C120CoA + Flavin adenine dinucleotide oxidized ⇌ trans Dodec 2 enoyl CoA + Flavin adenine dinucleotide reduced  (cytosol)
   Genes: fadE [b0221] Closed in the default model.

13. 3 hydroxyacyl CoA dehydratase 3 hydroxytetradecanoyl CoA, EC 4.2.1.17
   S 3 Hydroxytetradecanoyl CoA ⇌ H2O + trans Tetradec 2 enoyl CoA  (cytosol)
   Genes: fadB [b3846] or fadJ [b2341] Closed in the default model.

14. acyl CoA dehydrogenase tetradecanoyl CoA, EC 1.3.99.3
   Flavin adenine dinucleotide oxidized + Tetradecanoyl CoA n C140CoA ⇌ Flavin adenine dinucleotide reduced + trans Tetradec 2 enoyl CoA  (cytosol)
   Genes: fadE [b0221] Closed in the default model.

15. 3 hydroxyacyl CoA dehydratase 3 hydroxyhexadecanoyl CoA, EC 4.2.1.17
   S 3 Hydroxyhexadecanoyl CoA ⇌ H2O + trans Hexadec 2 enoyl CoA  (cytosol)
   Genes: fadB [b3846] or fadJ [b2341] Closed in the default model.

16. acyl CoA dehydrogenase hexadecanoyl CoA, EC 1.3.99.3
   Flavin adenine dinucleotide oxidized + Palmitoyl CoA n C160CoA ⇌ Flavin adenine dinucleotide reduced + trans Hexadec 2 enoyl CoA  (cytosol)
   Genes: fadE [b0221] Closed in the default model.

17. 3 hydroxyacyl CoA dehydrogenase acetoacetyl CoA, EC 1.1.1.35
   S 3 Hydroxybutanoyl CoA + Nicotinamide adenine dinucleotide → Acetoacetyl CoA + H + Nicotinamide adenine dinucleotide reduced  (cytosol)
   Genes: fadB [b3846] or fadJ [b2341] Closed in the default model.

18. acetyl CoA C acetyltransferase, EC 2.3.1.9
   2 Acetyl CoA ⇌ Acetoacetyl CoA + Coenzyme A  (cytosol)
   Genes: atoB [b2224]

19. 3 ketoacyl CoA thiolase, EC 2.3.1.16
   Acetoacetyl CoA + Coenzyme A → 2 Acetyl CoA  (cytosol)
   Genes: fadI [b2342] or fadA [b3845] Closed in the default model.

20. acetyl CoA carboxylase, EC 6.4.1.2
   Acetyl CoA + ATP + Bicarbonate → ADP + H + Malonyl CoA + Phosphate  (cytosol)
   Genes: accA [b0185] and accD [b2316] and accB [b3255] and accC [b3256]

21. Malonyl CoA ACP transacylase, EC 2.3.1.39
   acyl carrier protein + Malonyl CoA ⇌ Coenzyme A + Malonyl acyl carrier protein  (cytosol)
   Genes: acpP [b1094] and fabD [b1092]

22. beta ketoacyl ACP synthase, EC 2.3.1.41
   Acetyl ACP + H + Malonyl acyl carrier protein → acyl carrier protein + Acetoacetyl ACP + CO2  (cytosol)
   Genes: fabB [b2323] or fabF [b1095]

23. Acetyl CoA ACP transacylase, EC 2.3.1.38
   acyl carrier protein + Acetyl CoA ⇌ Acetyl ACP + Coenzyme A  (cytosol)
   Genes: acpP [b1094] and fabH [b1091]

24. beta ketoacyl ACP synthase 2, EC 2.3.1.180
   Acetyl CoA + H + Malonyl acyl carrier protein → Acetoacetyl ACP + CO2 + Coenzyme A  (cytosol)
   Genes: fabH [b1091]

25. Malonyl ACP decarboxylase, EC 2.3.1, 4.1.1.87
   H + Malonyl acyl carrier protein → Acetyl ACP + CO2  (cytosol)
   Genes: fabB [b2323]

26. 3 hydroxyacyl CoA dehydrogenase 3 oxohexanoyl CoA, EC 1.1.1.35
   S 3 Hydroxyhexanoyl CoA + Nicotinamide adenine dinucleotide → 3 Oxohexanoyl CoA + H + Nicotinamide adenine dinucleotide reduced  (cytosol)
   Genes: fadB [b3846] or fadJ [b2341] Closed in the default model.

27. 3 ketoacyl CoA thiolase, EC 2.3.1.16
   3 Oxohexanoyl CoA + Coenzyme A → Acetyl CoA + Butanoyl CoA  (cytosol)
   Genes: fadA [b3845] or fadI [b2342] Closed in the default model.

28. 3 hydroxyacyl CoA dehydrogenase 3 oxooctanoyl CoA, EC 1.1.1.35
   S 3 Hydroxyoctanoyl CoA + Nicotinamide adenine dinucleotide → 3 Oxooctanoyl CoA + H + Nicotinamide adenine dinucleotide reduced  (cytosol)
   Genes: fadJ [b2341] or fadB [b3846] Closed in the default model.

29. 3 ketoacyl CoA thiolase, EC 2.3.1.16
   3 Oxooctanoyl CoA + Coenzyme A → Acetyl CoA + Hexanoyl CoA n C60CoA  (cytosol)
   Genes: fadI [b2342] or fadA [b3845] Closed in the default model.

30. 3 hydroxyacyl CoA dehydrogenase 3 oxodecanoyl CoA, EC 1.1.1.35
   S 3 Hydroxydecanoyl CoA + Nicotinamide adenine dinucleotide → 3 Oxodecanoyl CoA + H + Nicotinamide adenine dinucleotide reduced  (cytosol)
   Genes: fadB [b3846] or fadJ [b2341] Closed in the default model.

31. 3 ketoacyl CoA thiolase, EC 2.3.1.16
   3 Oxodecanoyl CoA + Coenzyme A → Acetyl CoA + Octanoyl CoA n C80CoA  (cytosol)
   Genes: fadI [b2342] or fadA [b3845] Closed in the default model.

32. 3 hydroxyacyl CoA dehydrogenase 3 oxododecanoyl CoA, EC 1.1.1.35
   S 3 Hydroxydodecanoyl CoA + Nicotinamide adenine dinucleotide → 3 Oxododecanoyl CoA + H + Nicotinamide adenine dinucleotide reduced  (cytosol)
   Genes: fadB [b3846] or fadJ [b2341] Closed in the default model.

33. 3 ketoacyl CoA thiolase, EC 2.3.1.16
   3 Oxododecanoyl CoA + Coenzyme A → Acetyl CoA + Decanoyl CoA n C100CoA  (cytosol)
   Genes: fadI [b2342] or fadA [b3845] Closed in the default model.

34. 3 hydroxyacyl CoA dehydrogenase 3 oxotetradecanoyl CoA, EC 1.1.1.35
   S 3 Hydroxytetradecanoyl CoA + Nicotinamide adenine dinucleotide → 3 Oxotetradecanoyl CoA + H + Nicotinamide adenine dinucleotide reduced  (cytosol)
   Genes: fadB [b3846] or fadJ [b2341] Closed in the default model.

35. 3 ketoacyl CoA thiolase, EC 2.3.1.16
   3 Oxotetradecanoyl CoA + Coenzyme A → Acetyl CoA + Dodecanoyl CoA n C120CoA  (cytosol)
   Genes: fadA [b3845] or fadI [b2342] Closed in the default model.

36. 3 hydroxyacyl CoA dehydrogenase 3 oxohexadecanoyl CoA, EC 1.1.1.35
   S 3 Hydroxyhexadecanoyl CoA + Nicotinamide adenine dinucleotide → 3 Oxohexadecanoyl CoA + H + Nicotinamide adenine dinucleotide reduced  (cytosol)
   Genes: fadB [b3846] or fadJ [b2341] Closed in the default model.

37. 3 ketoacyl CoA thiolase, EC 2.3.1.16
   3 Oxohexadecanoyl CoA + Coenzyme A → Acetyl CoA + Tetradecanoyl CoA n C140CoA  (cytosol)
   Genes: fadA [b3845] or fadI [b2342] Closed in the default model.

38. 3 hydroxyacyl CoA dehydrogenase 3 oxooctadecanoyl CoA, EC 1.1.1.35
   S 3 Hydroxyoctadecanoyl CoA + Nicotinamide adenine dinucleotide → 3 Oxooctadecanoyl CoA + H + Nicotinamide adenine dinucleotide reduced  (cytosol)
   Genes: fadB [b3846] or fadJ [b2341] Closed in the default model.

39. 3 ketoacyl CoA thiolase, EC 2.3.1.16
   3 Oxooctadecanoyl CoA + Coenzyme A → Acetyl CoA + Palmitoyl CoA n C160CoA  (cytosol)
   Genes: fadA [b3845] or fadI [b2342] Closed in the default model.

40. hexadecenoyl coa cis trans isomerization, EC 5.3.3.8
   Hexadecenoyl CoA n C161CoA → trans Hexadec 2 enoyl CoA  (cytosol)
   Genes: fadB [b3846]

41. Octadecenoyl coa cis trans isomerization, EC 5.3.3.8
   Octadecenoyl CoA n C181CoA → trans Octadec 2 enoyl CoA  (cytosol)
   Genes: fadB [b3846]

42. tetradecenoyl coa cis trans isomerization, EC 5.3.3.8
   Tetradecenoyl CoA n C141CoA → trans Tetradec 2 enoyl CoA  (cytosol)
   Genes: fadB [b3846]

Subsystem: Membrane Lipid Metabolism